Reaction: FADH2 + 2 H(+) + 2-dehydro-D-gluconate = FAD + D-gluconate
Mass and charge balanced.

The same reaction in each source database:
- KEGG: D-Gluconic acid + FAD <=> 2-Keto-D-gluconic acid + FADH2
- MetaCyc: D-gluconate + FAD + H+ = 2-keto-D-gluconate + FADH2
- Rhea: D-gluconate + FAD + H(+) = 2-dehydro-D-gluconate + FADH2
- ModelSEED: FAD + GLCN = 2-Dehydro-D-gluconate + FADH2
- ModelSEED: FAD + GLCN = FADH2 + 2-Keto-D-gluconic acid

Names: D-gluconate:(acceptor) 2-oxidoreductase; D-Gluconate:(acceptor) 2-oxidoreductase; R01741; gluconate 2-dehydrogenase (acceptor)
EC numbers: 1.1.99.3 (gluconate 2-dehydrogenase (acceptor))
Source identifiers: KEGG R01741, MetaCyc RXN-14204, Rhea 30779, ModelSEED rxn01279, ModelSEED rxn14117
MetaNetX MNXR192085
